MNXR162593: RNA 1

Reaction: Ribonucleic acid (MNXM1092431) + diphosphate (MNXM11) + ADP (MNXM40333) + phosphate (MNXM9) = UTP (MNXM1101474) + GTP (MNXM1103553) + CTP (MNXM1103718) + ATP (MNXM3) + H2O (WATER)
Not balanced or not checked.

The same reaction in each source database:
- BiGG RNA_1 (RNA 1): ADP C10H12N5O10P2 + Phosphate + Diphosphate + Ribonucleic acid = ATP C10H12N5O13P3 + CTP C9H12N3O14P3 + GTP C10H12N5O14P3 + H2O H2O + UTP C9H11N2O15P3
